# MYH10
Type: protein
Organism: Homo sapiens
Identifier: P35580
Protein name: Myosin-10

Curated causal relations that act on it:
1. MEF2A (Myocyte-specific enhancer factor 2A) increases the expression of MYH10 by transcriptional regulation.
  Evidence (PMID 15728583; Mus musculus, skeletal muscle): Myocyte enhancer factor-2 and serum response factor binding elements regulate fast Myosin heavy chain transcription in vivo. We show that the upstream promoter region of the gene most abundantly expressed in mouse skeletal muscles, IIb MyHC, retains binding activity and transcriptional activation for three positive transcription factors, the serum response factor, Oct-1, and myocyte enhancer factor-2, whereas the other two genes (IIa and IId/x) have nucleotide substitutions in these sites that reduce binding and transcriptional activation
2. MEF2C (Myocyte-specific enhancer factor 2C) increases the expression of MYH10 by transcriptional regulation.
  Evidence (PMID 15728583; Mus musculus, skeletal muscle): Myocyte enhancer factor-2 and serum response factor binding elements regulate fast Myosin heavy chain transcription in vivo. We show that the upstream promoter region of the gene most abundantly expressed in mouse skeletal muscles, IIb MyHC, retains binding activity and transcriptional activation for three positive transcription factors, the serum response factor, Oct-1, and myocyte enhancer factor-2, whereas the other two genes (IIa and IId/x) have nucleotide substitutions in these sites that reduce binding and transcriptional activation
3. MEF2D (Myocyte-specific enhancer factor 2D) increases the expression of MYH10 by transcriptional regulation.
  Evidence (PMID 15728583; Mus musculus, skeletal muscle): Myocyte enhancer factor-2 and serum response factor binding elements regulate fast Myosin heavy chain transcription in vivo. We show that the upstream promoter region of the gene most abundantly expressed in mouse skeletal muscles, IIb MyHC, retains binding activity and transcriptional activation for three positive transcription factors, the serum response factor, Oct-1, and myocyte enhancer factor-2, whereas the other two genes (IIa and IId/x) have nucleotide substitutions in these sites that reduce binding and transcriptional activation
4. POU2F1 (POU domain, class 2, transcription factor 1) increases the expression of MYH10 by transcriptional regulation.
  Evidence (PMID 15728583; Mus musculus): Myocyte enhancer factor-2 and serum response factor binding elements regulate fast Myosin heavy chain transcription in vivo. We show that the upstream promoter region of the gene most abundantly expressed in mouse skeletal muscles, IIb MyHC, retains binding activity and transcriptional activation for three positive transcription factors, the serum response factor, Oct-1, and myocyte enhancer factor-2, whereas the other two genes (IIa and IId/x) have nucleotide substitutions in these sites that reduce binding and transcriptional activation
5. PRKCZ (Protein kinase C zeta type) down-regulates MYH10 by phosphorylation at Ser1937 (RGGPISFsSSRSGRR).
  Evidence (PMID 16611744; Homo sapiens): After egf stimulation, apkc_ translocates from the nucleus to the cytoplasm (figure 3) and is therefore able to interact with myosin ii-b. apkc_ phosphorylates nmhc ii-b on ser1937, which is located on the nonhelical tailpiece, leading to filament disassembly at certain sites of the cell